Organism: Bacteroides fragilis (strain YCH46)

Sub-pathway: isopentenyl diphosphate from 1-deoxy-D-xylulose 5-phosphate
Step 1 of 6: 1-deoxy-D-xylulose 5-phosphate reductoisomerase, gene dxr (BF3699), UniProt Q64PY9, EC 1.1.1.267
  1-deoxy-D-xylulose 5-phosphate + NADPH + H(+) => 2-C-methyl-D-erythritol 4-phosphate + NADP(+) [RHEA:13717]
  Cofactors: Mg(2+), Mn(2+)
  Evidence for the pathway: by sequence model
Step 2 of 6: 2-C-methyl-D-erythritol 4-phosphate cytidylyltransferase, gene ispD (BF3962), UniProt Q64P77, EC 2.7.7.60
  2-C-methyl-D-erythritol 4-phosphate + CTP + H(+) = 4-CDP-2-C-methyl-D-erythritol + diphosphate [RHEA:13429]
  Function: Catalyzes the formation of 4-diphosphocytidyl-2-C-methyl-D-erythritol from CTP and 2-C-methyl-D-erythritol 4-phosphate (MEP).
  Evidence for the pathway: by sequence model
Step 3 of 6: 4-diphosphocytidyl-2-C-methyl-D-erythritol kinase, gene ispE (BF2589), UniProt Q64T40, EC 2.7.1.148
  4-CDP-2-C-methyl-D-erythritol + ATP = 4-CDP-2-C-methyl-D-erythritol 2-phosphate + ADP + H(+) [RHEA:18437]
  Evidence for the pathway: by sequence model
Step 4 of 6: 2-C-methyl-D-erythritol 2,4-cyclodiphosphate synthase, gene ispF (BF4006), UniProt Q64P34, EC 4.6.1.12
  4-CDP-2-C-methyl-D-erythritol 2-phosphate = 2-C-methyl-D-erythritol 2,4-cyclic diphosphate + CMP [RHEA:23864]
  Cofactors: a divalent metal cation
  Evidence for the pathway: by sequence model
Step 5 of 6: 4-hydroxy-3-methylbut-2-en-1-yl diphosphate synthase (flavodoxin), gene ispG (BF4365), UniProt Q64N34, EC 1.17.7.3
  (2E)-4-hydroxy-3-methylbut-2-enyl diphosphate + oxidized [flavodoxin] + H2O + 2 H(+) = 2-C-methyl-D-erythritol 2,4-cyclic diphosphate + reduced [flavodoxin] [RHEA:43604]
  Cofactors: [4Fe-4S] cluster
  Evidence for the pathway: by sequence model
Step 6 of 6: 4-hydroxy-3-methylbut-2-enyl diphosphate reductase, gene ispH (BF3748), UniProt Q64PU1, EC 1.17.7.4
  isopentenyl diphosphate + 2 oxidized [2Fe-2S]-[ferredoxin] + H2O = (2E)-4-hydroxy-3-methylbut-2-enyl diphosphate + 2 reduced [2Fe-2S]-[ferredoxin] + 2 H(+) [RHEA:24488]
  dimethylallyl diphosphate + 2 oxidized [2Fe-2S]-[ferredoxin] + H2O = (2E)-4-hydroxy-3-methylbut-2-enyl diphosphate + 2 reduced [2Fe-2S]-[ferredoxin] + 2 H(+) [RHEA:24825]
  Cofactors: [4Fe-4S] cluster
  Evidence for the pathway: by sequence model

Pathway: isopentenyl diphosphate biosynthesis via DXP pathway (isoprenoid biosynthesis) in Bacteroides fragilis (strain YCH46).
